FH (fumarate hydratase)
Homo sapiens, PhosphoSitePlus regulatory sites

Protein type: Carbohydrate Metabolism - citrate (TCA) cycle; EC 4.2.1.2; Lyase; Mitochondrial; Tumor suppressor
UniProt: P07954-2

Modified sites with a known effect (5):
- S46 phosphorylation: PNAARMAsQNSFRIE | function: molecular association, regulation; intracellular localization | process: carcinogenesis, induced; cell growth, induced; signaling pathway regulation | protein binding: RBPJ (disrupted); 14-3-3 zeta (induced) | PMID 30683654
- S75 phosphorylation: YGAQTVRsTMNFKIG | domain Lyase_1 | function: molecular association, regulation | process: cell growth, induced; transcription, induced | protein binding: ATF-2 (induced) | PMID 28628081
- T90 phosphorylation: GVTERMPtPVIKAFG | domain Lyase_1 | function: molecular association, regulation | process: carcinogenesis, inhibited; cell growth, inhibited; transcription, induced; signaling pathway regulation | protein binding: p53 (induced); RBPJ (induced) | note: Notch signaling;  induces transcription of p21 | PMID 30683654
- S128 phosphorylation: MLGGELGsKIPVHPN | domain Lyase_1 | function: intracellular localization; enzymatic activity, inhibited | PMID 33058874
- T236 phosphorylation: IKIGRTHtQDAVPLT | domain Lyase_1 | function: molecular association, regulation | protein binding: H2AZ (induced) | other binding: DNA (induced) | note: non-homologous end-joining, inhibits methylation | PMID 26237645
